Automatic matches of the figure's words to Homo sapiens gene names (unchecked): PIK3CB, PIK3R4, AKT3, PIK3R5, AKT1, PIK3CA, PIK3CG, PIK3R3, PIK3R6, PIK3CD, IGF1R, IRS1, SLC39A7, AKT2

Caption: Scheme of cascade of events representing the role of zinc in the regulatory crosstalk promoting myogenesis. Zinc ions influx from extracellular medium through membrane Zip transporter mediate phosphorylation of Zip7 endoplasmic reticulum transporter. Activation of Zip7 produces a release of intracellular storage of Zn2+ and subsequent phosphorylation of protein kinase Akt and consequently enhances myogenic differentiation. Myotube formation, in turn, stimulate Zn2+ extracellular uptake, enhancing myogenic differentiation process and myotubes development. (1) References,. (2) Reference. (3) References,. (4) References,.
Paper: Zinc uptake promotes myoblast differentiation via Zip7 transporter and activation of Akt signalling transduction pathway. Hayk Mnatsakanyan, et al. Sci Rep. 2018;8:13642. PMC6133932, F8
Pathway figure: Scheme of cascade of events representing the role of zinc in the regulatory crosstalk promoting myogenesis
